Biomechanical relationships between the corneal endothelium and Descemet’s membrane
Biomechanical relationships between the corneal endothelium and Descemet’s membrane. Maryam Ali, et al. Exp Eye Res. ;152:57-70. PMC5370075, F4a

(a) Mechanical regulation of the Hippo pathway. Hippo is regulated by multiple signals generated by the physical (matrix stiffness) and biochemical (e.g. LPA, thrombin) environment. Importantly, many of these signals are modulated by tension in the actinomyosin cytoskeleton. Modulation of cytoskeletal mechanics through G-protein coupled receptors and matrix biophysics can likewise inhibit YAP/TAZ directly at the nuclear translocation stage or through activation of Hippo components. Note: This schematic is simplified to clarify the major components in the mechanical regulation of YAP/TAZ signaling. (b) Crosstalk between YAP/TAZ and TGF-β, and between YAP/TAZ and Wnt. TGF-β superfamily signaling is initiated by the binding of an extracellular ligand (e.g. TGF-β and BMP), which leads to the phosphorylation of SMADs and the formation of a complex with a Co-SMAD and 14-3-3s. After translocation to the nucleus, these complexes initiate the TGF-β/BMP transcriptional program. The SMAD complex also interacts with YAP/TAZ to initiate different transcriptional programs in the nucleus. Canonical Wnt is initiated by the binding of a Wnt ligand to the Fzd/LRP receptor complex. This induces the inhibitory behavior of Dvl on the Axin/APC/GSK3b complex, freeing β-catenin to translocate to the nucleus and initiate the Wnt transcriptional program. YAP/TAZ can inhibit Wnt signaling through inhibition of Dvl in the cytoplasm (TAZ) or in the nucleus (YAP) or cytoplasmic sequestration of β-catenin (YAP). Alternatively, YAP can encourage the transcriptional activity of β-catenin. Note: This schematic is simplified to clarify the intersections of YAP/TAZ and Wnt signaling. (Adapted with permission from Morgan, 2013)

Possible Homo sapiens genes, matched automatically to the figure's text: ERVK-8, ERVK-10, ERVK-9, ERVK-21, ERVK-18, ERVK-25, ERVK-24, ERVK-19, NR1I2, JTB, HSP90AA1, HSP90B1, TRAP1, HSP90AB1, MST1, STK4, STK3, ENPP2, CDH1, LATS2, LATS1, RHO, RHOD, RHOA, RHOB, RHOC, LPA, TAFAZZIN, WWTR1, YAP1, LPAR1, LPAR2, LPAR3
